EC 1.1.99.28: glucose-fructose oxidoreductase (BRENDA)
Reaction: D-glucose + D-fructose = D-gluconolactone + D-glucitol
Class: Oxidoreductases > Acting on the CH-OH group of donors > With unknown physiological acceptors
Synonyms: EC 1.1.1.99, GFOD2, GFOR, glucose fructose oxidoreductase, glucose-fructose oxidoreductase, glucose-fructose oxidoreductase domain containing 2, Glucose-fructose transhydrogenase, NADP(H)-dependent glucose-fructose oxidoreductase, Transhydrogenase, glucose-fructose
MetaCyc pathways: sorbitol biosynthesis II

Protein:
- Zymomonas mobilis, Escherichia coli, Zymomonas mobilis ATCC 29191, Zymomonas mobilis DSM 473, Zymomonas mobilis ATCC 31821, Zymomonas mobilis subsp. mobilis, Zymomonas mobilis subsp. mobilis CCM 2770, Zymomonas mobilis subsp. mobilis CCM 3883, Homo sapiens [Zachariou 1986, Kanagasundaram 1992, Hardman 1988, Furlinger 1998a, Hardman 1992, Loos 1993, Wiegert 1996, Furlinger 1996, Furlinger 1998b, Sprenger 1997, Gollhofer 1995, Wiegert 1997b, Kingston 1996, Ermler 1994, Nurizzo 2001, Halbig 1999, Erzinger 2006, Arora 2007, Peretti 2009, Aziz 2011a, Malvessi 2010, Aziz 2011b, Pedruzzi 2011, Severo 2011, Malvessi 2013]
- further papers [Goderska 2015, Guevara-Cruz 2013]
- ATCC 29191; Zymomonas mobilis [Erzinger 2003]
- strain DSM 473; Zymomonas mobilis [Nidetzky 1997]
- gfo (Q07982); Zymomonas mobilis, Zymomonas mobilis ATCC 29191 [Wiegert 1997a, Lott 2000, Carra 2020]
- gfo (Q07982) (ATCC 31821); Zymomonas mobilis [Zhang 2009]

Reaction and mechanism:
- D-glucose + D-fructose = D-gluconolactone + D-glucitol (mechanism); Zymomonas mobilis [Hardman 1992]
- D-glucose + D-fructose = D-gluconolactone + D-glucitol (ping-pong mechanism with a single site for all substrates, two half-reactions with alternate reduction of NADP+ and oxidation of NADPH); Zymomonas mobilis [Hardman 1988]

Natural substrates and products:
- decreasing enzyme/substrate affnities are observed when D-fructose is in the mixture with D-glucose, D-maltose, D-galactose, and lactose; Zymomonas mobilis, Zymomonas mobilis ATCC 29191 [Malvessi 2013]
- in periplasm the enzyme functions to produce sorbitol for osmoprotection; Zymomonas mobilis [Nurizzo 2001]
- D-glucose + D-fructose + H2O -> D-glucono-1,5-lactone + D-sorbitol (pineapple juice sugars, the enzyme is efficient in converting juice sugars of fruits juices having higher natural pH); Zymomonas mobilis, Zymomonas mobilis DSM 473 [Aziz 2011a]
- D-Glucose + D-fructose -> ? (enzyme is responsible for sorbitol production); Zymomonas mobilis [Zachariou 1986]
- D-Glucose + D-fructose -> ? (the enzyme produces the solute sorbitol by reduction of fructose, coupled with the oxidation of glucose to gluconolactone and thereby protects the bacterium against osmotic shock in sugar-rich environment); Zymomonas mobilis [Kingston 1996]
- D-glucose + D-fructose -> D-glucono-1,5-lactone + D-glucitol; Escherichia coli [Arora 2007]
- D-glucose + D-fructose -> D-glucono-1,5-lactone + D-sorbitol; Zymomonas mobilis, Zymomonas mobilis ATCC 29191, Zymomonas mobilis ATCC 31821 [Peretti 2009, Severo 2011, Malvessi 2013]
- D-glucose + D-fructose -> D-glucono-1,5-lactone + D-sorbitol (a variable pH from 7.8 to 6.4 and a constant temperature of about 47°C are the best conditions for achieving good conversion yields and productivities); Zymomonas mobilis, Zymomonas mobilis ATCC 29191 [Malvessi 2010]
- D-glucose + D-fructose -> D-glucono-1,5-lactone + D-sorbitol (at pH 6.4 and 39°C when 700 mM lactose/350 mM fructose pair substrate is used, the maximum possible conversion yield is attained after 24 h of operation); Zymomonas mobilis, Zymomonas mobilis ATCC 29191 [Pedruzzi 2011]
- D-glucose + D-fructose -> D-glucono-1,5-lactone + D-sorbitol (from pineapple juice, at optimal conditions a maximum of 80% (w/v) sugar conversion is obtained); Zymomonas mobilis [Aziz 2011b]
- D-glucose + D-fructose -> D-gluconolactone + D-glucitol; Zymomonas mobilis subsp. mobilis, Zymomonas mobilis subsp. mobilis CCM 3883, Zymomonas mobilis subsp. mobilis CCM 2770, Homo sapiens [Goderska 2015, Guevara-Cruz 2013]

Substrates and products:
- glucose-fructose oxidoreductase oxidizes not only glucose but also seven other aldose sugars to produce the corresponding organic acids; in particular, lactose is oxidized to lactobionic acid; Zymomonas mobilis subsp. mobilis, Zymomonas mobilis subsp. mobilis CCM 3883, Zymomonas mobilis subsp. mobilis CCM 2770 [Goderska 2015]
- 2-Deoxy-D-glucose + D-fructose -> ? (at 16% of the activity relative to D-glucose); Zymomonas mobilis [Nidetzky 1997]
- 2-Deoxy-D-glucose + D-fructose -> ? (at 6% of the activity relative to D-glucose); Zymomonas mobilis [Zachariou 1986]
- D-Galactose + D-fructose -> ? (at 8% of the activity relative to D-glucose); Zymomonas mobilis [Zachariou 1986]
- D-glucose + D-fructose -> D-glucono-1,5-lactone + D-glucitol; Zymomonas mobilis, Zymomonas mobilis ATCC 29191 [Carra 2020]
- D-glucose + D-fructose -> D-glucono-1,5-lactone + D-sorbitol; Zymomonas mobilis [Zachariou 1986, Kanagasundaram 1992, Furlinger 1998a, Hardman 1992, Wiegert 1997a, Loos 1993, Wiegert 1996, Furlinger 1996, Furlinger 1998b, Sprenger 1997, Nidetzky 1997, Gollhofer 1995, Wiegert 1997b, Kingston 1996, Ermler 1994, Zhang 2009]
- D-glucose + D-fructose -> D-glucono-1,5-lactone + D-sorbitol (r); Zymomonas mobilis [Hardman 1988]
- D-glucose + D-fructose -> sorbitol + D-glucono-1,5-lactone; Zymomonas mobilis [Erzinger 2003]
- D-glucose + D-xylose -> D-gluconolactone + D-xylitol; Zymomonas mobilis [Zhang 2009]
- D-Glucose + D-xylulose -> ? (at 7% of the activity relative to fructose); Zymomonas mobilis [Zachariou 1986]
- D-Glucose + dihydroxyacetone -> ? (at 6% of the activity relative to fructose); Zymomonas mobilis [Zachariou 1986]
- D-Glucose + L-sorbose -> ? (at 0.5% of the activity relative to fructose); Zymomonas mobilis [Zachariou 1986]
- D-Mannose + D-fructose -> ? (at 12% of the activity relative to D-glucose); Zymomonas mobilis [Zachariou 1986]
- D-Xylose + D-fructose -> ? (at 8% of the activity relative to D-glucose); Zymomonas mobilis [Zachariou 1986]
- DL-Glyceraldehyde + D-fructose -> ? (at 1.5% of the activity relative to D-glucose); Zymomonas mobilis [Zachariou 1986]
- L-Arabinose + D-fructose -> ? (at 3% of the activity relative to D-glucose); Zymomonas mobilis [Zachariou 1986]

Cofactors:
- NAD+ (S64D mutation converts the strict NADP+ specificity of wild-type GFOR to a dual NADP+/NAD+ specificity); Zymomonas mobilis [Lott 2000]
- NAD+ (a single site mutation S116D alters the enzyme which in the wild type situation contains NAD(P)+ as nondissociable redox cofactor reacting in a ping-pong type mechanism to a dehydrogenase with dissociable NAD(P)+ as cosubstrate and a sequential reaction type); Zymomonas mobilis [Wiegert 1997a]
- NADH (a single site mutation S116D alters the enzyme which in the wild type situation contains NAD(P)+ as nondissociable redox cofactor reacting in a ping-pong type mechanism to a dehydrogenase with dissociable NAD(P)+ as cosubstrate and a sequential reaction type); Zymomonas mobilis [Wiegert 1997a]
- NADP+; Zymomonas mobilis [Zhang 2009, Aziz 2011a, Aziz 2011b]
- NADP+ (S64D mutation converts the strict NADP+ specificity of wild-type GFOR to a dual NADP+/NAD+ specificity); Zymomonas mobilis [Lott 2000]
- NADP+ (a single site mutation S116D alters the enzyme which in the wild type situation contains NAD(P)+ as nondissociable redox cofactor reacting in a ping-pong type mechanism to a dehydrogenase with dissociable NAD(P)+ as cosubstrate and a sequential reaction type); Zymomonas mobilis [Wiegert 1997a]
- NADP+ (in recombinant strains a precursor form of the enzyme accumulates that is enzymatically active and contains the cofactor NADPH/NADP+); Zymomonas mobilis [Loos 1993]
- NADP+ (the enzyme is bound to NADP+); Zymomonas mobilis [Pedruzzi 2011]
- NADP+ (tightly bound); Zymomonas mobilis [Nurizzo 2001, Halbig 1999]
- NADP+ (tightly bound as hydrogen carrier); Zymomonas mobilis [Zachariou 1986, Hardman 1988, Furlinger 1998a, Hardman 1992, Loos 1993, Wiegert 1996, Furlinger 1996, Sprenger 1997, Wiegert 1997b, Kingston 1996, Ermler 1994]
- NADPH (a single site mutation S116D alters the enzyme which in the wild type situation contains NAD(P)+ as nondissociable redox cofactor reacting in a ping-pong type mechanism to a dehydrogenase with dissociable NAD(P)+ as cosubstrate and a sequential reaction type); Zymomonas mobilis [Wiegert 1997a]
- NADPH (in recombinant strains a precursor form of the enzyme accumulates that is enzymatically active and contains the cofactor NAD(P)H/NAD(P)+); Zymomonas mobilis [Loos 1993]
- NADPH (tightly bound); Zymomonas mobilis [Nurizzo 2001]
- NADPH (tightly bound as hydrogen carrier); Zymomonas mobilis [Zachariou 1986, Hardman 1988, Furlinger 1998a, Hardman 1992, Loos 1993, Wiegert 1996, Furlinger 1996, Sprenger 1997, Wiegert 1997b, Kingston 1996, Ermler 1994]

Activators (+):
- Triton X-100 (activates); Zymomonas mobilis [Nidetzky 1997]
- Tween (activates); Zymomonas mobilis [Nidetzky 1997]

Inhibitors (-):
- aldonolactone (the interaction of the enzyme with the aldonolactone product triggers a sequential process that affects the protein structure conformationally and chemically and results in an irreversible loss of activity); Zymomonas mobilis [Furlinger 1998a]
- ethanol (16% inhibition at 2 M, 48% inhibition at 4.7 M); Zymomonas mobilis [Zachariou 1986]
- NAD+; Zymomonas mobilis [Nidetzky 1997]
- NADP+; Zymomonas mobilis [Nidetzky 1997]
- sorbitol (0.8 M, 27% inhibition); Zymomonas mobilis [Zachariou 1986]

KM:
- kinetic parameters of the glucose dehydrogenase reaction catalyzed by mutant enzymes; Zymomonas mobilis [Wiegert 1997a]
- 20 mM for glucose; Zymomonas mobilis [Nidetzky 1997]
- 400 mM for fructose; Zymomonas mobilis [Furlinger 1996, Nidetzky 1997]

kcat:
- 0.8 s-1 for gluconolactone; Zymomonas mobilis [Zachariou 1986]
- 0.8 s-1 for sorbitol; Zymomonas mobilis [Zachariou 1986]
- 200 s-1 for D-fructose; Zymomonas mobilis [Zachariou 1986]
- 200 s-1 for D-glucose; Zymomonas mobilis [Zachariou 1986]

Specific activity:
- kinetic parameters of the glucose dehydrogenase reaction catalyzed by mutant enzymes; Zymomonas mobilis [Wiegert 1997a]
- 0.6 µmol/min/mg (raw extract, at pH 6.3 and 25°C); Zymomonas mobilis [Aziz 2011a]
- 1.102 µmol/min/mg (for D-xylitol); Zymomonas mobilis [Zhang 2009]
- 200 µmol/min/mg; Zymomonas mobilis [Zachariou 1986]
- 245-310 µmol/min/mg; Zymomonas mobilis [Nidetzky 1997]
- 68.39 µmol/min/mg (for D-sorbitol); Zymomonas mobilis [Zhang 2009]
- 72 µmol/min/mg (purified enzyme, at pH 6.3 and 25°C); Zymomonas mobilis [Aziz 2011a]

Function:
- metabolism (lactobionic acid is catalyzed by the enzymes glucose-fructose oxidoreductase and glucono-delta-lactonase of Zymomonas mobilis); Zymomonas mobilis [Peretti 2009]

Localisation:
- membrane (translocated across the membrane in fully folded form. A twin-arginine motif in the signal peptide directs it to a Sec-independent pathway by which it is translocated, in fully folded form, into the periplasm where it functions to produce sorbitol for osmoprotection); Zymomonas mobilis [Nurizzo 2001]
- periplasm; Zymomonas mobilis [Loos 1993, Wiegert 1996, Sprenger 1997, Wiegert 1997b, Ermler 1994, Erzinger 2003, Lott 2000, Peretti 2009, Aziz 2011a, Malvessi 2010, Aziz 2011b, Malvessi 2013, Carra 2020]
- periplasm (the efficient export of NADP-containing glucose-fructose oxidoreductase to the periplasm of Zymomonas mobilis depends both on an intact twin-arginine motif in the signal peptide and on the generation of a structural export signal induced by cofactor binding); Zymomonas mobilis [Halbig 1999]

Source tissue:
- culture condition:D-glucose-grown cell; Zymomonas mobilis [Severo 2011]

Post-translational modification:
- proteolytic modification (GFOR is synthesized in the cytoplasm with a 52-residue signal peptide, giving a precursor form, preGFOR, that is fully active and has its cofactor tightly bound); Zymomonas mobilis [Nurizzo 2001]
- proteolytic modification (K123A mutant enzyme shows processing behavior comparable to wild-type enzyme, S116D mutant enzyme and S116D/K121A/K123Q/I124K mutant enzyme shows significantly retarded processing kinetics with residual unprocessed form being detectable even after 60 min, K121A mutant enzyme is not processed within 60 min); Zymomonas mobilis [Halbig 1999]

Variants:
- mutant enzymes with deletions in the signal peptide are enzymatically active and contain tightly bound NADP(H). Mutant enzymes with a complete deletion of the signal peptide are produced as cytosolic enzymes; Zymomonas mobilis [Sprenger 1997]
- DELTA1-22/S64D (S64D mutation converts the strict NADP+ spoecificity of wild-type GFOR to a dual NADP+/NAD+ specificity); Zymomonas mobilis [Lott 2000]
- DELTA32-46 (the mutant enzyme DELTA32-46 is a protein that is no longer processed but shows full enzymatic activity and has the cofactor firmly bound. The mutant enzyme DELTA2-20 or a mutant enzyme with an exchange of the entire signal sequence with the signal sequence of gluconolactonase of Zymomonas mobilis leads to an active and processed protein); Zymomonas mobilis [Wiegert 1996]
- K121A (mutant enzyme is not processed within 60 min); Zymomonas mobilis [Halbig 1999]
- K123A (mutant enzyme shows processing behavior comparable to wild-type enzyme); Zymomonas mobilis [Halbig 1999]
- S116D (a single site mutation S116D alters the enzyme which in the wild type situation contains NAD(P)+ as nondissociable redox cofactor reacting in a ping-pong type mechanism to a dehydrogenase with dissociable NAD(P)+ as cosubstrate and a sequential reaction type); Zymomonas mobilis [Wiegert 1997a]
- S116D (dual NADP+/NAD+ specificity with loss of tight cofactor binding, wild type: strict NADP+ specificity); Zymomonas mobilis [Zhang 2009]
- S116D (significantly retarded processing kinetics with residual unprocessed form being detectable even after 60 min); Zymomonas mobilis [Halbig 1999]
- S116D/K121A/K123Q/I124K (significantly retarded processing kinetics with residual unprocessed form being detectable even after 60 min); Zymomonas mobilis [Halbig 1999]
- Y269F (essential acid-base catalyst, involved in substrate binding, activity completely abolished); Zymomonas mobilis [Zhang 2009]

Subunits:
- x * 40000, SDS-PAGE. In recombinant strains a precursur form of the enzyme with MW 45000 accumulates; Zymomonas mobilis [Loos 1993]
- x * 43000, calculation from nucleotide sequence; Zymomonas mobilis [Kanagasundaram 1992]
- homotetramer (4 * 40000, SDS-PAGE); Zymomonas mobilis [Aziz 2011a]
- tetramer; Zymomonas mobilis [Pedruzzi 2011]
- tetramer (4 * 40000, at pH 5, SDS-PAGE); Zymomonas mobilis [Zachariou 1986]
- tetramer (each subunit of the tetramer comprises two domains, a classical dinucleotide-binding domain, and a C-terminal domain based on a predominantly antiparallel nine-stranded beta sheet); Zymomonas mobilis [Kingston 1996]
- tetramer (the N-terminal arm is essential for tetramer formation by wild-type GFOR); Zymomonas mobilis [Lott 2000]

Molecular weight:
- 160000 Da; Zymomonas mobilis [Ermler 1994]
- 170000 Da (gel filtration at pH 5.0); Zymomonas mobilis [Zachariou 1986]
- 300000 Da (gel filtration at pH 7.0); Zymomonas mobilis [Zachariou 1986]
- 40000 Da (4 * 40000, SDS-PAGE); Zymomonas mobilis [Aziz 2011a]
- 40000 Da (4 * 40000, at pH 5, SDS-PAGE); Zymomonas mobilis [Zachariou 1986]
- 40000 Da (x * 40000, SDS-PAGE. In recombinant strains a precursur form of the enzyme with MW 45000 accumulates); Zymomonas mobilis [Loos 1993]
- 43000 Da (x * 43000, calculation from nucleotide sequence); Zymomonas mobilis [Kanagasundaram 1992]

pH optimum:
- 6.2; Zymomonas mobilis [Zachariou 1986]
- 6.2 (without pH control, the enzyme is inactivated rapidly due to gluconic acid formation); Zymomonas mobilis [Aziz 2011b]
- 6.4; Zymomonas mobilis [Malvessi 2013]
- 6.4 (the enzymatic complex glucose-fructose oxidoreductase/glucono-delta-lactonase is most active at pH 6.4); Zymomonas mobilis [Peretti 2009]
- 6.5-7; Zymomonas mobilis [Nidetzky 1997]
- 7.8-8.2 (higher enzymatic activities in immobilized permeabilized cells are obtained at pH 7.8 and 8.2 which are 80% higher than at pH 6.4); Zymomonas mobilis [Malvessi 2010]

pH range:
- 5-7.1 (pH 5.0: about 35% of maximal activity, pH 7.1: about 30% of maximal activity); Zymomonas mobilis [Zachariou 1986]
- 5.6-7.4 (at pH 5.6 and 7.4 there are still 65% of enzyme activity remaining); Zymomonas mobilis [Aziz 2011b]
- 7.7-8.7; Zymomonas mobilis [Malvessi 2010]

Temperature optimum:
- 37 °C; Zymomonas mobilis [Aziz 2011b]
- 40 °C; Zymomonas mobilis [Nidetzky 1997]
- 47-50 °C (higher enzymatic activities in immobilized permeabilized cells are obtained at 47 and 50°C which are 80% higher than at 39°C, respectively); Zymomonas mobilis [Malvessi 2010]

Temperature range:
- 39-45 °C; Zymomonas mobilis [Malvessi 2013]
- 44-52 °C (an increase of approximately 35% in the enzymatic activity in immobilized permeabilized cells is observed between 44 and 52°C); Zymomonas mobilis [Malvessi 2010]

pH stability:
- 5.5-6.8 (30°C, pH does not affect the stability); Zymomonas mobilis [Nidetzky 1997]
- 7 (40°C, fast inactivation above); Zymomonas mobilis [Nidetzky 1997]

Thermal stability:
- 25 °C (stable for 2 weeks); Zymomonas mobilis [Nidetzky 1997]
- 35 °C (52 h, 10% loss of activity); Zymomonas mobilis [Furlinger 1996]
- 39-45 °C (when measured on its natural substrates (D-fructose and D-glucose), high enzyme thermal stability at 39 and 43°C is observed, with remaining activities close to 100% of the initial, whereas at 45°C, 91% of the activity is maintained); Zymomonas mobilis [Malvessi 2013]
- 45 °C (half-life: 55 h); Zymomonas mobilis [Nidetzky 1997]
- 50 °C (the enzymatic activity in non-immobilized permeabilized cells is almost completely depleted at 50°C); Zymomonas mobilis [Malvessi 2010]

Stability:
- enzyme activity loss in pineapple juice is even stronger (18%) than in 0.5 M sugar solution; Zymomonas mobilis [Aziz 2011b]
- glucose-fructose oxidoreductase (GFOR)/glucono-delta-lactonase (GL) enzyme complex immobilized on Ca-alginate is stable for at least 23 cycles; Zymomonas mobilis [Carra 2020]
- guanidinium hydrochloride inactivates by induction of structural transitions that are comparable to that observed during substrate turnover. This leads to time-dependent formation of high-order associates and consequently inactivation; Zymomonas mobilis [Furlinger 1998b]
- in absence of substrates or in presence of only one substrate, either fructose or glucose, the enzyme is fully stable; Zymomonas mobilis [Furlinger 1996]
- inactivation during substrate conversion; Zymomonas mobilis [Nidetzky 1997, Gollhofer 1995]
- inactivation during substrate turnover. The process of inactivation is triggered by structural transitions that are induced by the lactone product and involves aggregation as the ultimate cause of irreversible inactivation; Zymomonas mobilis [Furlinger 1998b]
- the interaction of the enzyme with the aldonolactone product triggers a sequential process that affects the protein structure conformationally and chemically and, ultimately, results in an irreversible loss of activity; Zymomonas mobilis [Furlinger 1998a]
- thiol reagents stabilize. Dithiothreitol is the most efficient, 5-15 mM; Zymomonas mobilis [Furlinger 1996, Nidetzky 1997, Gollhofer 1995]
- urea, 1.0 M, prevents the formation of high-order associates and increases the half-life under operational conditions 10fold; Zymomonas mobilis [Furlinger 1998b]

Crystal structure:
- hanging drop method, crystal structure of oxidized preGFOR R30K/R31K, in complex with succinate (preGFOR(succ)) and with glycerol (PreGFOR(gll)), at 2.2 A and 2.05 A resolution, respectively, and of reduced preGFOR R30K/R31K, after incubation with glucose (preGFOR(Glu)) and with sorbitol (preGFOR(sorb)) at 2.5 A and 2.6 A resolution. In all four crystal structures, the signal peptide is disordered, implying a flexibility that may be important for its interaction with the translocation apparatus. The crystal structures show that the mature enzyme portion of preGFOR is identical to native GFOR, in structure and cofactor binding; Zymomonas mobilis [Nurizzo 2001]
- structure at 2.7 A; Zymomonas mobilis [Kingston 1996]
- vapour diffusion in hanging drops, crystal structure of the NAD+ complex of a truncated form of the enzyme, GFORDELTA1-22/S64D, in which the first 22 residues of the N-terminal arm of the mature protein have been deleted, structure refined at 2.7 A resolution shows that the truncated form of the enzyme forms a dimer and implies that the N-terminal arm is essential for tetramer formation by wild-type GFOR; Zymomonas mobilis [Lott 2000]

Cloning:
- expressed in Escherichia coli XL1-Blue MRF' cells; Zymomonas mobilis subsp. mobilis [Goderska 2015]
- expression in Escherichia coli; Zymomonas mobilis [Zachariou 1986, Wiegert 1997b, Nurizzo 2001]
- His-tag; Zymomonas mobilis [Zhang 2009]
- NADP+ is required for the enzyme to fold into its native conformation and its absence from the Escherichia coli periplasm is responsible for failure to form a stable periplasmic protein; Zymomonas mobilis [Wiegert 1997b]

Purification:
- mutant enzyme DELTA32-46; Zymomonas mobilis [Wiegert 1996]
- mutant enzyme S116D; Zymomonas mobilis [Wiegert 1997a]
- Sepharose CL-4B column chromatography and Source S column chromatography; Zymomonas mobilis [Aziz 2011a]

Application:
- synthesis (glucose-fructose oxidoreductase and glucono-delta-lactonase are involved in bioconversion by cell of Zymomonas mobilis, production of sorbitol and gluconic acid. High initial glucose concentration leads to decreasing activities of in fresh cells due to changes in cell wall); Zymomonas mobilis [Erzinger 2003]
- synthesis (lactobionic acid production by a glucose-fructose oxidoreductase (GFOR)/glucono-delta-lactonase (GL) enzyme complex); Zymomonas mobilis [Carra 2020]
- synthesis (the enzyme is used for large scale production of gluconic acid in a bioreactor system with immobilized enzyme, which is regenerated in situ, method development, overview); Escherichia coli [Arora 2007]

Names used:
- EC 1.1.1.99 (formerly); Zymomonas mobilis [Malvessi 2013]
- GFOD2; Homo sapiens [Guevara-Cruz 2013]
- GFOR; Zymomonas mobilis, Escherichia coli, Zymomonas mobilis subsp. mobilis [Nurizzo 2001, Erzinger 2003, Lott 2000, Arora 2007, Peretti 2009, Aziz 2011a, Malvessi 2010, Aziz 2011b, Pedruzzi 2011, Severo 2011, Malvessi 2013, Goderska 2015, Carra 2020]
- glucose fructose oxidoreductase; Escherichia coli, Zymomonas mobilis [Arora 2007, Pedruzzi 2011]
- glucose-fructose oxidoreductase; Zymomonas mobilis [Lott 2000, Erzinger 2006, Zhang 2009, Carra 2020]
- glucose-fructose oxidoreductase domain containing 2; Homo sapiens [Guevara-Cruz 2013]
- NADP(H)-dependent glucose-fructose oxidoreductase; Zymomonas mobilis [Nurizzo 2001]

References:
[Zachariou 1986] Zachariou, M.; Scopes, R.K. Glucose-fructose oxidoreductase, a new enzyme isolated from Zymomonas mobilis that is responsible for sorbitol production (1986), J. Bacteriol., 167, 863-869.
[Kanagasundaram 1992] Kanagasundaram, V.; Scopes, R.K. Cloning, sequence analysis and expression of the structural gene encoding glucose-fructose oxidoreductase from Zymomonas mobilis (1992), J. Bacteriol., 174, 1439-1447.
[Hardman 1988] Hardman, M.J.; Scopes, R.K. The kinetics of glucose-fructose oxidoreductase from Zymomonas mobilis (1988), Eur. J. Biochem., 173, 203-209.
[Furlinger 1998a] Furlinger, M.; Haltrich, D.; Kulbe, K.D.; Nidetzky, B. A multistep process is responsible for product-induced inactivation of glucose-fructose oxidoreductase from Zymomonas mobilis (1998), Eur. J. Biochem., 251, 955-963.
[Hardman 1992] Hardman, M.J.; Tsao, M.; Scopes, R.K. Changes in the fluorescence of bound nucleotide during the reaction catalysed by glucose-fructose oxidoreductase from Zymomonas mobilis (1992), Eur. J. Biochem., 205, 715-720.
[Wiegert 1997a] Wiegert, T.; Sahm, H.; Sprenger, G.A. The substitution of a single amino acid residue (Ser-116->Asp) alters NADP-containing glucose-fructose oxidoreductase of Zymomonas mobilis into a glucose dehydrogenase with dual coenzyme specificity (1997), J. Biol. Chem., 272, 13126-13133.
[Loos 1993] Loos, H.; Sahm, H.L.; Sprenger, G.A. Glucose-fructose oxidoreductase, a periplasmic enzyme of Zymomonas mobilis, is active in its precursor form (1993), FEMS Microbiol. Lett., 107, 293-298.
[Wiegert 1996] Wiegert, T.; Sahm, H.; Sprenger, G.A. Export of the periplasmic NADP-containing glucose-fructose oxidoreductase of Zymomonas mobilis (1996), Arch. Microbiol., 166, 32-41.
[Furlinger 1996] Furlinger, M.; Nidetzky, B.; Scopes, R.K.; Haltrich, D.; Kulbe, K.D. Inactivation of glucose-fructose oxidoreductase from Zymomonas mobilis during its catalytic action (1996), Ann. N. Y. Acad. Sci., 799, 752-756.
[Furlinger 1998b] Furlinger, M.; Satory, M.; Haltrich, D.; Kulbe, K.D.; Nidetzky, B. Control of the association state of tetrameric glucose-fructose oxidoreductase from Zymomonas mobilis as the rationale for stabilization of the enzyme in biochemical reactors (1998), J. Biochem., 124, 280-286.
[Sprenger 1997] Sprenger, G.A. Die periplasmatische Glukose-Fruktose-Oxidoreduktase aus Zymomonas mobilis (1997), BIOspektrum, 3, 52-53.
[Nidetzky 1997] Nidetzky, B.; Furlinger, M.; Gollhofer, D.; Haug, I.; Haltrich, D.; Kulbe, K.D. Simultaneous enzymatic synthesis of gluconic acid and sorbitol. Production, purification, and application of glucose-fructose oxidoreductase and gluconolactonase (1997), Appl. Biochem. Biotechnol., 63-65, 173-188.
[Gollhofer 1995] Gollhofer, D.; Nidetzky, B.; Fuerlinger, M.; Kulbe, K.D. Efficient protection of glucose-fructose oxidoreductase from Zymomonas mobilis against irreversible inactivation during its catalytic action (1995), Enzyme Microb. Technol., 17, 235-240.
[Wiegert 1997b] Wiegert, T.; Sahm, H.; Sprenger, G.A. Expression of the Zymomonas mobilis gfo gene or NADP-containing glucose:fructose oxidoreductase (GFOR) in Escherichia coli. Formation of enzymatically active preGFOR but lack of processing into a stable periplasmic protein (1997), Eur. J. Biochem., 224, 107-112.
[Kingston 1996] Kingston, R.L.; Scopes, R.K.; Baker, E.N. The structure of glucose-fructose oxidoreductase from Zymomonas mobilis: an osmoprotective periplasmic enzyme containing non-dissociable NADP (1996), Structure, 4, 1413-1428.
[Ermler 1994] Ermler, L.H.; Sprenger, G.A.; Sahm, H. Crystallization and preliminary X-ray analysis of glucose-fructose oxidoreductase from Zymomonas mobilis (1994), Protein Sci., 3, 2447-2449.
[Nurizzo 2001] Nurizzo, D.; Halbig, D.; Sprenger, G.A.; Baker, E.N. Crystal structures of the precursor form of glucose-fructose oxidoreductase from Zymomonas mobilis and its complexes with bound ligands (2001), Biochemistry, 40, 13857-13867.
[Erzinger 2003] Erzinger, G.S.; Moura da Silveira, M.; Castilho Lopes da Costa, J.P.; Vitolo, M.; Jonas, R. Activity of glucose-fructose oxidoreductase in fresh and permeabilised cells of Zymomonas mobilis grown in different glucose concentrations (2003), Braz. J. Microbiol., 34, 329-333.
[Halbig 1999] Halbig, D.; Wiegert, T.; Blaudeck, N.; Freudl, R.; Sprenger, G.A. The efficient export of NADP-containing glucose-fructose oxidoreductase to the periplasm of Zymomonas mobilis depends both on an intact twin-arginine motif in the signal peptide and on the generation of a structural export signal induced by cofactor binding (1999), Eur. J. Biochem., 263, 543-551.
[Lott 2000] Lott, J.S.; Halbig, D.; Baker, H.M.; Hardman, M.J.; Sprenger, G.A.; Baker, E.N. Crystal structure of a truncated mutant of glucose-fructose oxidoreductase shows that an N-terminal arm controls tetramer formation (2000), J. Mol. Biol., 304, 575-584.
[Erzinger 2006] Erzinger, G.S.; Vitolo, M. Zymomonas mobilis as catalyst for the biotechnological production of sorbitol and gluconic acid (2006), Appl. Biochem. Biotechnol., 129-132, 787-794.
[Arora 2007] Arora, M.B.; Hestekin, J.A.; Snyder, S.W.; Martin, E.J.; St. Lin, Y.J.; Donnelly, M.I.; Millard, C.S. The separative bioreactor: a continuous separation process for the simultaneous production and direct capture of organic acids (2007), Sep. Sci. Technol., 42, 2519-2538.
[Zhang 2009] Zhang, X.; Chen, G.; Liu, W. Reduction of xylose to xylitol catalyzed by glucose-fructose oxidoreductase from Zymomonas mobilis (2009), FEMS Microbiol. Lett., 293, 214-219.
[Peretti 2009] Peretti, F.; Silveira, M.; Zeni, M. Use of electrodialysis technique for the separation of lactobionic acid produced by Zymomonas mobilis (2009), Desalination, 245, 626-630.
[Aziz 2011a] Aziz, M.; Yusof, Y.; Kulbe, K. Production and application of glucose-fructose oxidoreductase for conversion of pineapple juice sugars (2011), Afr. J. Microbiol. Res., 5, 5046-5052.
[Malvessi 2010] Malvessi, E.; Carra, S.; da Silveira, M.; Ayub, M. Effect of substrate concentration, pH, and temperature on the activity of the complex glucose-fructose oxidoreductase/glucono-delta-lactonase present in calcium alginate-immobilized Zymomonas mobilis cells (2010), Biochem. Eng. J., 51, 1-6.
[Aziz 2011b] Aziz, M.G.; Michlmayr, H.; Kulbe, K.D.; Del Hierro, A.M. Biotransformation of pineapple juice sugars into dietetic derivatives by using a cell free oxidoreductase from Zymomonas mobilis together with commercial invertase (2011), Enzyme Microb. Technol., 48, 85-91.
[Pedruzzi 2011] Pedruzzi, I.; da Silva, E.A.; Rodrigues, A.E. Production of lactobionic acid and sorbitol from lactose/fructose substrate using GFOR/GL enzymes from Zymomonas mobilis cells: a kinetic study (2011), Enzyme Microb. Technol., 49, 183-191.
[Severo 2011] Severo, J.B.; Pinto, J.C.; Ferraz, H.C.; Alves, T.L. Analysis of experimental errors in bioprocesses. 1. Production of lactobionic acid and sorbitol using the GFOR (glucose-fructose oxidoreductase) enzyme from permeabilized cells of Zymomonas mobilis (2011), J. Ind. Microbiol. Biotechnol., 38, 1575-1585.
[Malvessi 2013] Malvessi, E.; Carra, S.; Pasquali, F.C.; Kern, D.B.; da Silveira, M.M.; Ayub, M.A. Production of organic acids by periplasmic enzymes present in free and immobilized cells of Zymomonas mobilis (2013), J. Ind. Microbiol. Biotechnol., 40, 1-10.
[Goderska 2015] Goderska, K.; Juzwa, W.; Szwengiel, A.; Czarnecki, Z. Lactobionic acid production by glucose-fructose oxidoreductase from Zymomonas mobilis expressed in Escherichia coli (2015), Biotechnol. Lett., 37, 2047-2053.
[Guevara-Cruz 2013] Guevara-Cruz, M.; Lai, C.Q.; Richardson, K.; Parnell, L.D.; Lee, Y.C.; Tovar, A.R.; Ordovas, J.M.; Torres, N. Effect of a GFOD2 variant on responses in total and LDL cholesterol in Mexican subjects with hypercholesterolemia after soy protein and soluble fiber supplementation (2013), Gene, 532, 211-215.
[Carra 2020] Carra, S.; Rodrigues, D.C.; Beraldo, N.M.C.; Folle, A.B.; Delagustin, M.G.; de Souza, B.C.; Reginatto, C.; Polidoro, T.A.; da Silveira, M.M.; Bassani, V.L.; Malvessi, E. High lactobionic acid production by immobilized Zymomonas mobilis cells a great step for large-scale process (2020), Bioprocess Biosyst. Eng., 43, 1265-1276 .